2-deoxy-D-ribose 1-phosphate degradation in Helicobacter pylori (strain DSM 105292 / G27)

Class: Carbohydrate degradation

Sub-pathway: D-glyceraldehyde 3-phosphate and acetaldehyde from 2-deoxy-alpha-D-ribose 1-phosphate
Step 1 of 2: Phosphopentomutase, gene deoB (HPG27_1122), UniProt B5Z8H3, EC 5.4.2.7
  2-deoxy-alpha-D-ribose 1-phosphate = 2-deoxy-D-ribose 5-phosphate [RHEA:27658]
  alpha-D-ribose 1-phosphate = D-ribose 5-phosphate [RHEA:18793]
  Cofactors: Mn(2+)
  Location: Cytoplasm
  Function: Isomerase that catalyzes the conversion of deoxy-ribose 1-phosphate (dRib-1-P) and ribose 1-phosphate (Rib-1-P) to deoxy-ribose 5-phosphate (dRib-5-P) and ribose 5-phosphate (Rib-5-P), respectively.
  Evidence for the pathway: by sequence model
